Curated chemical-gene interactions, Comparative Toxicogenomics Database
Organism: Rattus norvegicus

Interactions in context:
- [COL2A1 protein co-treated with the compound co-treated with Freund's Adjuvant] results in decreased activity of CAT protein (PMID 27028940)
- Yohimbine inhibits the reaction [[COL2A1 protein co-treated with the compound co-treated with Freund's Adjuvant] results in decreased activity of CAT protein] (PMID 27028940)
- [COL2A1 protein co-treated with the compound co-treated with Freund's Adjuvant] results in increased expression of PTGS2 protein (PMID 27028940)
- [COL2A1 protein co-treated with the compound co-treated with Freund's Adjuvant] results in increased expression of RELA protein (PMID 27028940)
- [COL2A1 protein co-treated with the compound co-treated with Freund's Adjuvant] results in increased expression of TNF protein (PMID 27028940)
- Yohimbine inhibits the reaction [[COL2A1 protein co-treated with the compound co-treated with Freund's Adjuvant] results in increased expression of PTGS2 protein] (PMID 27028940)
- Yohimbine inhibits the reaction [[COL2A1 protein co-treated with the compound co-treated with Freund's Adjuvant] results in increased expression of RELA protein] (PMID 27028940)
- Yohimbine inhibits the reaction [[COL2A1 protein co-treated with the compound co-treated with Freund's Adjuvant] results in increased expression of TNF protein] (PMID 27028940)

Compound: Adjuvants, Immunologic (MeSH D000276)
